Isoscoparin (cpd03565) in ModelSEED biochemistry

formula C22H22O11, charge 0, mass 461.0; SMILES COc1cc(-c2cc(=O)c3c(O)c([C@@H]4O[C@H](CO)[C@@H](O)[C@H](O)[C@H]4O)c(O)cc3o2)ccc1O; InChIKey KOMUHHCFAXYRPO-DGHBBABESA-N

Synonyms: (1S)-1,5-anhydro-1-[5-hydroxy-2-(4-hydroxy-3-methoxyphenyl)-7-oxido-4-oxo-4H-chromen-6-yl]-D-glucitol; C-Glucosyl-6 chrysoeriol; C-glucosyl-6-chrysoeriol; Chrysoeriol 6-C-glucoside; Isoscoparine; isocoparin; isoscoparine

KEGG C05990; MetaCyc ISOSCOPARIN; ChEBI 58407

Formed in:
- S-Adenosyl-L-methionine + Isoorientin <=> S-Adenosyl-homocysteine + H+ + Isoscoparin (rxn02649, EC 2.1.1.78)
- S-Adenosyl-L-methionine + H+ + Orientin <=> S-Adenosyl-homocysteine + Isoscoparin (rxn19949, EC 2.1.1.78)